Pathway figure: CSA-associated ubiquitin ligase insures CSB degradation enabling RNA synthesis recovery in the transcription-coupled repair pathway
Paper: Protein Degradation Pathways Regulate the Functions of Helicases in the DNA Damage Response and Maintenance of Genomic Stability. Joshua A. Sommers, et al. Biomolecules. 2015 Jun;5(2):590-616. PMC4496686, F12
Candidate Homo sapiens genes, from OCR of the figure and alias matching: ERVW-4, ERCC8, CSH1, HSPA9, CSH2, ERCC6

Caption: CSA-associated ubiquitin ligase insures CSB degradation enabling RNA synthesis recovery in the transcription-coupled repair pathway. See text for details.
